DISP1: pathway-derived functional interactions
Reactome functional interaction network. Organism: Homo sapiens.

DISP1 acts on [activation, predicted] SHH.